uncharacterized protein
KEGG ortholog K09148
